Electron transfer and CO2 reduction in Ag@M. barkeri-NCNCNx (red*: upregulation and green*: downregulation)
Engineering a semi-artificial photosynthetic biofilm for robust and high-efficiency CO2-to-methane conversion. Huize Chen, et al. Chem Sci. 2026 Feb 20;17(12). PMC12951967, F6

Pathway of electron transfer and CO2 reduction in Ag@M. barkeri-NCNCNx (red*: upregulation and green*: downregulation)
